A KEGG ortholog group

[Pathways]
  Photosynthesis - antenna proteins (map00196)
  Metabolic pathways (map01100)

[Functional classification]
  KEGG Orthology (KO) > Brite Hierarchies > Protein families: metabolism > Photosynthesis proteins
  Photosynthesis proteins > Antenna proteins > Phycobilisome - Cyanobacteria, Red alga [OT] > Phycocyanin (PC)

Name of this ortholog: phycocyanin alpha chain
KEGG ortholog K02284
Symbol: cpcA

[Genes in model organisms]
  Synechocystis sp. PCC 6803: cpcA
